MNXR95451: Adenylate kinase (Inorganic triphosphate)

Reaction: diphosphate + ADP = H(+) + triphosphate + AMP
Mass and charge balanced.
Compounds:
- diphosphate (MNXM11; chebi:33019), HO7P2, charge -3, SMILES [H]OP(=O)([O-])OP(=O)([O-])[O-]
- ADP (MNXM40333; chebi:456216), C10H12N5O10P2, charge -3, SMILES NC1=NC=NC2=C1N=CN2[C@@H]1O[C@H](COP(=O)([O-])OP(=O)([O-])[O-])[C@@H](O)[C@H]1O
- H(+) (MNXM1; mnx:PROTON), H, charge 1, SMILES [H+]
- triphosphate (MNXM332; chebi:18036), O10P3, charge -5, SMILES O=P([O-])([O-])OP(=O)([O-])OP(=O)([O-])[O-]
- AMP (MNXM728294; chebi:456215), C10H12N5O7P, charge -2, SMILES NC1=NC=NC2=C1N=CN2[C@@H]1O[C@H](COP(=O)([O-])[O-])[C@@H](O)[C@H]1O
EC numbers: 2.7.4.3 (adenylate kinase)

The same reaction in each source database:
- BiGG ADK2 (Adenylate kinase (Inorganic triphosphate)): ADP C10H12N5O10P2 + Diphosphate = AMP C10H12N5O7P + Inorganic triphosphate
- BiGG ADK2_1 (Adenylate kinase (Inorganic triphosphate)): ADP C10H12N5O10P2 + Diphosphate = AMP C10H12N5O7P + H+ + Inorganic triphosphate
- ModelSEED rxn10052 (adenylate kinase (Inorganic triphosphate); ADK2): AMP + H+ + Triphosphate = ADP + PPi
- VMH ADK2: AMP + triphosphate(5-) => ADP + Diphosphate
